Reaction: sn-glycerol 3-phosphate + an acyl-CoA = CoA + a 1-acyl-sn-glycero-3-phosphate
Not balanced or not checked.

The same reaction in each source database:
- Rhea: sn-glycerol 3-phosphate + an acyl-CoA = a 1-acyl-sn-glycero-3-phosphate + CoA

Names: glycerol-3-phosphate 1-O-acyltransferase
EC numbers: 2.3.1.15 (glycerol-3-phosphate 1-O-acyltransferase)
Source identifiers: Rhea 15325
MetaNetX MNXR165727
